Pathway or functional system: Fatty acid biosynthesis
Species: Bacteria and Archaea
Database: COG database 2024

Orthologous groups:
- PaaJ: Acetyl-CoA acetyltransferase (COG0183; category lipid transport and metabolism; PDB 1AFW)
- AcpP: Acyl carrier protein (COG0236; category lipid transport and metabolism; PDB 1ACP)
- FabB: 3-oxoacyl-(acyl-carrier-protein) synthase (COG0304; category lipid transport and metabolism, secondary metabolites biosynthesis, transport and catabolism; PMID 21652641; PDB 2UV8)
- FabD: Malonyl CoA-acyl carrier protein transacylase (COG0331; category lipid transport and metabolism; PDB 1YXC)
- FabH: 3-oxoacyl-[acyl-carrier-protein] synthase III (COG0332; category lipid transport and metabolism; PDB 1UB7)
- AccC: Biotin carboxylase (COG0439; category lipid transport and metabolism; PDB 1BNC)
- AccB: Biotin carboxyl carrier protein (COG0511; category lipid transport and metabolism; PDB 1A6X)
- FabI: Enoyl-[acyl-carrier-protein] reductase FabI (COG0623; category lipid transport and metabolism; PDB 1C14)
- FabA: 3-hydroxymyristoyl/3-hydroxydecanoyl-(acyl carrier protein) dehydratase (COG0764; category lipid transport and metabolism; PDB 1MKA)
- AccD: Acetyl-CoA carboxylase beta subunit (COG0777; category lipid transport and metabolism; PDB 2F9I)
- AccA: Acetyl-CoA carboxylase alpha subunit (COG0825; category lipid transport and metabolism; PDB 2F9I)
- CaiD: Enoyl-CoA hydratase/carnithine racemase (COG1024; category lipid transport and metabolism; PDB 1DCI)
- FabG: NAD(P)-dependent dehydrogenase, short-chain alcohol dehydrogenase family (COG1028; category lipid transport and metabolism; PDB 6L1H)
- FadB: 3-hydroxyacyl-CoA dehydrogenase (COG1250; category lipid transport and metabolism; PDB 5ZQZ)
- CaiA: Acyl-CoA dehydrogenase related to the alkylation response protein AidB (COG1960; category lipid transport and metabolism; PDB 1BUC)
